Organism: Pseudomonas aeruginosa PAO1
Location: Cytoplasmic
General function: cellular amino acid metabolic process, histidine metabolic process, histidine biosynthetic process, metabolic process, O antigen biosynthetic process
Specific function: catalytic activity, oxo-acid-lyase activity

Gene Ontology:
Function: catalytic activity; oxo-acid-lyase activity
Process: cellular amino acid metabolic process; histidine metabolic process; histidine biosynthetic process; metabolic process; O antigen biosynthetic process

Protein: imidazoleglycerol-phosphate synthase, cyclase subunit (hisF2, PA3151)